Ortholog: lipoteichoic acid ligase
KEGG ortholog K25660
Symbol: tacL

[Reactions catalysed]
G13202 + alpha-Glc-DAG <=> G13203 + di-trans,poly-cis-Undecaprenyl diphosphate (R12905)

[Pathways]
Teichoic acid biosynthesis (map00552)

[Functional classification]
Glycosyltransferase reactions [br08203.html] > Other reactions

[Cross-references]
COG: COG3307

[References]
Hess N et al. Lipoteichoic acid deficiency permits normal growth but impairs virulence of Streptococcus pneumoniae. Nat Commun 8:2093 (2017) PMID:29233962
